Drug group: Montelukast
KEGG drug group DG01066

[Class]
  Anti-allergic agent
  DG01541  Cysteinyl leukotriene receptor antagonist
  Metabolizing enzyme substrate
  DG02918  CYP2C8 substrate
  DG01642  CYP2C9 substrate
  DG01633  CYP3A/CYP3A4 substrate
  DG02913  CYP3A4 substrate

[Members]
  D08229  Montelukast (INN)
  D00529  Montelukast sodium (JP19/USP)  <JP/US>

[Comment]
  ATC code: R03DC03
